Possible Homo sapiens genes, matched automatically to the figure's text: IL4, CXCL12, IL10, CXCL13, TLR4, BCR, MYD88, BTK, BCL2, JAK1, JAK2, IRAK1, STAT3, STAT6, PIM1, MYC

Caption: Oncogenic survival signaling components in PCNSL. Activation of the TLR/MYD88 pathway may directly contribute to pro-survival signaling directly via NFkB as well as via the enhanced production of IL-10 which itself contributes to survival signals via the JAK/STAT pathway. GPCR, G protein-coupled receptor.
Paper: New approaches in primary central nervous system lymphoma. Eleanor Fraser, et al. Chin Clin Oncol. ;4(1):11-11. PMC4942281, F2
Pathway figure: Oncogenic survival signaling components in PCNSL
